iAM_Pb448: Anaplerotic Reactions
Organism: Plasmodium berghei
4 reactions and 6 genes.
The model file names no subsystems; reactions are grouped by the subsystem or pathway that their identifiers have in BiGG, VMH, KEGG or MetaCyc, so a group may be only a fragment of its pathway.

reaction | equation | compartment | EC | gene rule | PMID
Inorganic diphosphatase | H2O + Diphosphate => H+ + 2 Phosphate | cytosol | 3.6.1.1 | PBANKA_041410 or PBANKA_132050 or PBANKA_144980 | -
Inorganic triphosphatase | H2O + Inorganic triphosphate => H+ + Phosphate + Diphosphate | cytosol | 3.6.1.25 | PBANKA_103990 | -
Phosphoenolpyruvate carboxylase | CO2 + H2O + Phosphoenolpyruvate => H+ + Oxaloacetate + Phosphate | cytosol | 4.1.1.31 | PBANKA_101790 | -
Phosphoenolpyruvate carboxykinase | ATP + Oxaloacetate => ADP + CO2 + Phosphoenolpyruvate | cytosol | 4.1.1.49 | PBANKA_135590 | -

Genes: PBANKA_041410, PBANKA_132050, PBANKA_144980, PBANKA_103990, PBANKA_101790, PBANKA_135590